MetaCyc pathway: 1,4-dichlorobenzene degradation

12 reactions in ModelSEED biochemistry, ordered through shared intermediates.

1. rxn03698 | R05397 | NADH + H+ + 3,6-Dichlorocatechol => NAD + 3,6-Dichloro-cis-1,2-dihydroxycyclohexa-3,5-diene | EC 1.3.1.-
2. rxn03709 | R05409 | O2 + 3,6-Dichlorocatechol => 2 H+ + 2,5-Dichloro-cis,cis-muconate | EC 1.13.11.-
3. rxn03729 | R05429 | NADH + O2 + H+ + p-Dichlorobenzene => NAD + 3,6-Dichloro-cis-1,2-dihydroxycyclohexa-3,5-diene | EC 1.14.12.-
4. rxn42998 | unnamed reaction | NAD-P-OR-NOP + 5-chloro-3-oxoadipate <=> H+ + 2-Chloromaleylacetate + NADH-P-OR-NOP
5. rxn06904 | R05355 | NADH + 2-Chloromaleylacetate <=> NAD + Cl- + Maleylacetate | EC 1.3.1.32
6. rxn02141 | 3-oxoadipate:NAD+ oxidoreductase | NADH + H+ + Maleylacetate => NAD + 3-Oxoadipate | EC 1.3.1.32; dG'0 -15.5 +/- 0.4 kcal/mol (eQuilibrator)
7. rxn20159 | maleylacetate reductase | 3-Oxoadipate + NAD-P-OR-NOP <=> H+ + Maleylacetate + NADH-P-OR-NOP | EC 1.3.1.32
8. rxn02142 | 3-oxoadipate:NADP+ oxidoreductase | NADPH + H+ + Maleylacetate => NADP + 3-Oxoadipate | EC 1.3.1.32; dG'0 -15.5 +/- 0.4 kcal/mol (eQuilibrator)
9. rxn44247 | unnamed reaction | 5-chloro-3-oxoadipate <=> H+ + Cl- + Maleylacetate
10. rxn45915 | unnamed reaction | 2-chloro-2-(4-chloro-5-oxo-2H-furan-2-yl)acetate <=> H+ + Cl- + trans-2-Chlorodienelactone
11. rxn47607 | unnamed reaction | 2-chloro-2-(4-chloro-5-oxo-2H-furan-2-yl)acetate => H+ + 2,5-Dichloro-cis,cis-muconate
12. rxn19477 | DIENELACHYDRO-RXN.c | H+ + 2-Chloromaleylacetate => H2O + trans-2-Chlorodienelactone

Classes: Chlorobenzene Degradation; Chloroaromatic Compound Degradation; Chlorinated Compound Degradation; Aromatic Compound Degradation; Degradation/Utilization/Assimilation